# LIN2-LIN7 complex

Organism: Homo sapiens

## Subunits
Peripheral plasma membrane protein CASK (CASK, UniProt O14936), EC 2.7.11.1. Multidomain scaffolding protein with a role in synaptic transmembrane protein anchoring and ion channel trafficking. Contributes to neural development and regulation of gene expression via interaction with the transcription factor TRB1. Binds to cell-surface proteins, including amyloid precursor protein, neurexins and syndecans. May mediate a link between the extracellular matrix and the actin cytoskeleton via its interaction with syndecan and with the actin/spectrin-binding protein 4.1
Protein lin-7 homolog A (LIN7A, UniProt O14910). Plays a role in establishing and maintaining the asymmetric distribution of channels and receptors at the plasma membrane of polarized cells. Forms membrane-associated multiprotein complexes that may regulate delivery and recycling of proteins to the correct membrane domains. The tripartite complex composed of LIN7 (LIN7A, LIN7B or LIN7C), CASK and APBA1 may have the potential to couple synaptic vesicle exocytosis to cell adhesion in brain. Ensures the proper localization of GRIN2B (subunit 2B of the NMDA receptor) to neuronal postsynaptic density and may function in localizing synaptic vesicles at synapses where it is recruited by beta-catenin and cadherin. Required to localize Kir2 channels, GABA transporter (SLC6A12) and EGFR/ERBB1, ERBB2, ERBB3 and ERBB4 to the basolateral membrane of epithelial cells